Pathway figure: Multiple pro-inflammatory mediators in the tumor microenvironment increase the accumulation of MDS cells and enhance their immunosuppressive activity
Paper: Cancer and complement. Suzanne Ostrand-Rosenberg. Nat Biotechnol. ;26(12):1348-1349. PMC2800820, Figure 1
Candidate Homo sapiens genes, from OCR of the figure and alias matching: MT-CO2, IL1B, C3

Caption: Multiple pro-inflammatory mediators in the tumor microenvironment increase the accumulation of MDS cells and enhance their immunosuppressive activity. MDS cell accumulation is driven by the proinflammatory factors prostaglandin E2 (PGE2), S100A8/A9 proteins, vascular endothelial growth factor (VEGF), cytokines IL-1β and IL-6, and complement component C5a (), all of which are produced in the tumor microenvironment by host stromal cells. COX2 and PGE2 can also be secreted by tumor cells. MDS cells express receptors for all of these molecules except IL-1β. Besides increasing MDS cell abundance and potency, C5a and S100A8/A9 proteins are chemotactic, attracting MDS cells to tumor sites. VEGF and S100A8/A9 proteins are produced by both MDS and other host cells, providing an autocrine regulatory pathway for maintaining MDS cell levels. By activating MDS cells, these pro-inflammatory mediators inhibit anti-tumor immunity and interfere with cell-mediated immunotherapies.
